One subsystem of Bordbar2011_TissueSpecific-Hepatocyte_MetabolicNetwork (BioModels MODEL1111070001), a genome-scale metabolic model of Homo sapiens: 5 reactions and 7 genes.

1. L-alanine transaminase, EC 2.6.1.2
   2-Oxoglutarate + L-Alanine <-> L-Glutamate + Pyruvate  (cytoplasm)
   Genes: NM_133443.1 or NM_005309.1

2. aspartate transaminase
   2-Oxoglutarate + L-Aspartate <-> L-Glutamate + Oxaloacetate  (cytoplasm)
   Genes: NM_002079.1

3. L-alanine transaminase, mitochondrial, EC 2.6.1.2
   2-Oxoglutarate + L-Alanine <-> L-Glutamate + Pyruvate  (mitochondrion)

4. aspartate transaminase, mitochondrial
   2-Oxoglutarate + L-Aspartate <-> L-Glutamate + Oxaloacetate  (mitochondrion)
   Genes: NM_002080.2

5. asparagine synthase (glutamine-hydrolysing), EC 6.3.5.4
   L-Aspartate + ATP + L-Glutamine + H2O -> AMP + L-Asparagine + L-Glutamate + H+ + Diphosphate  (cytoplasm)
   Genes: NM_001673.2 or NM_133436.1 or NM_183356.1

Genes: NM_133443.1, NM_005309.1, NM_001673.2, NM_133436.1, NM_183356.1, NM_002079.1, NM_002080.2

Subsystem: Alanine and Aspartate Metabolism